MNXR160324: Omega-6 desaturase (18:2(9Z,12Z)/18:0) (PC sn-1)

Reaction: Phosphatidylcholine(18:1(9Z)/18:0) (MNXM1093765) + 2 NADH (MNXM10) + 2 Ferricytochrome b5 (MNXM726596) + O2 (MNXM735438) = Phosphatidylcholine(18:2(9Z,12Z)/18:0) (MNXM1093781) + 2 Ferrocytochrome b5 (MNXM726614) + 2 NAD(+) (MNXM8) + 2 H2O (WATER)
Not balanced or not checked.

The same reaction in each source database:
- BiGG PCD12DS_LNA_STC_sn1_c (Omega-6 desaturase (18:2(9Z,12Z)/18:0) (PC sn-1)): 2 H2O H2O + 2 Nicotinamide adenine dinucleotide + 2 Ferrocytochrome b5 + Phosphatidylcholine(18:2(9Z,12Z)/18:0) = 2 Nicotinamide adenine dinucleotide - reduced + O2 O2 + 2 Ferricytochrome b5 + Phosphatidylcholine(18:1(9Z)/18:0)
